A drug

## Properties
- Formula: C20H17ClF4N4O4S
- Exact mass: 520.0595
- Mol weight: 520.89

## Efficacy
- Dementia therapeutic agent, gamma-Secretase inhibitor

## Targets
- PSEN1/PSENEN/NCSTN/APH1A

## Pathways of the targets
- Notch signaling pathway (hsa04330)
- Neurotrophin signaling pathway (hsa04722)
- Alzheimer disease (hsa05010)

Name of this drug: Avagacestat (USAN)
KEGG drug D09869

## Classification
- Target-based classification of drugs > Peptidases and inhibitors > Aspartic peptidases > Presenilin family > PSEN1/PSENEN/NCSTN/APH1A

## Comment
- Treatment of Alzheimer's disease

## Cross-references
- CAS: 1146699-66-2
- PubChem: 135626624
- PDB-CCD: EN9[PDBj]
- LigandBox: D09869
